Organism: Mus musculus

Ligands in cell-cell communication lists:
Rtn4 (Reticulon-4): listed by Baccin 2020, Cain 2020, CellTalkDB, ConnectomeDB2025, LIANA mouse consensus, NicheNet v1, OmniPath ligrecextra, Skelly 2018, Yuzwa 2016; inferred from the human pair; stimulation; membrane ligand; curators' verdict: not expressed; PMID 12843238, 11201742, 15694322
Omg (Oligodendrocyte-myelin glycoprotein): listed by Cain 2020, CellTalkDB, ConnectomeDB2025, LIANA mouse consensus, NicheNet v1, Skelly 2018; inferred from the human pair; predicted; PMID 21059749, 12068310, 15548666, 12839991
Mag (Myelin-associated glycoprotein): listed by ConnectomeDB2025, NicheNet v1; inferred from the human pair; predicted; PMID 12160746, 15673660
Rtn2 (Reticulon-2): listed by CellTalkDB, ConnectomeDB2025; PMID 17189258
Rtn3 (Reticulon-3): listed by CellTalkDB, ConnectomeDB2025; PMID 17189258
Adgrb1 (Adhesion G protein-coupled receptor B1): listed by ConnectomeDB2025; inferred from the human pair; PMID 30477585
G3XA53: listed by OmniPath ligrecextra; PMID 12068310
Lgi1 (Leucine-rich glioma-inactivated protein 1): listed by LIANA mouse consensus

Receptor: Rtn4r
Protein name: Reticulon-4 receptor